trichloroethene:glutathione S-(1,2-dichlorovinyl)transferase
KEGG reaction R07100

## Equation
Trichloroethene + Glutathione <=> S-(1,2-Dichlorovinyl)glutathione + Hydrochloric acid

## Compounds
* Glutathione (C00051, C10H17N3O6S)
* Hydrochloric acid (C01327, HCl)
* Trichloroethene (C06790, C2HCl3)
* S-(1,2-Dichlorovinyl)glutathione (C14868, C12H17Cl2N3O6S)

## Substrate-product pairs
* Glutathione / S-(1,2-Dichlorovinyl)glutathione (RC01705)
* Trichloroethene / S-(1,2-Dichlorovinyl)glutathione (RC02939)

## Pathways
* Metabolism of xenobiotics by cytochrome P450 (map00980)

## Enzymes
* glutathione transferase (EC 2.5.1.18)

## Orthologs
* glutathione S-transferase (GST, gst, K00799): human GSTO2, GSTA5, GSTT4, GSTA1, GSTA2, GSTA3, GSTA4, GSTM1, GSTM2, GSTM3, GSTM4, GSTM5, GSTP1, GSTT1, GSTT2, MGST1, MGST2, MGST3, GSTT2B, GSTO1; budding yeast GTT1, URE2; Arabidopsis GSTF7, GSTF6, GSTF5, GSTF4, GSTU18, ERD9, GSTU24, GSTU25, GSTU26, GSTU13, GSTU14, GSTF14, GSTU28, GSTU15, GSTU16, AT1G65820, GSTU12, GSTU11, GSTU10, GSTU23, GSTU22, GSTU21, GSTU20, GSTU19, GSTF3, GSTU7, GSTU6, GSTU5, GSTU4, GSTU3, GSTU2, GSTU1, GSTF9, GSTF10, GSTF8, GSTF11, GSTU8, GSTU27, GSTL2, ATGSTF13, GSTF2, GSTL1, GSTL3, GSTF12, GSTT1, GSTT3, GSTT2, GSTU9; E. coli gstB, gstA, yfcF
* prostaglandin-H2 D-isomerase / glutathione transferase (HPGDS, K04097): human HPGDS
* glutathione S-transferase kappa 1 (GSTK1, K13299): human GSTK1
* glutathione S-transferase P (GSTP, K23790): human GSTP1
